Organism: Homo sapiens
EC: 2.7.12.1
Location: Cytoplasm
General function: Involved in protein kinase activity
Specific function: Possible non-essential role in spermiogenesis
Domains: Pkinase (PF00069)

## Associated metabolites
Magnesium; Adenosine triphosphate; ADP

## Gene Ontology
Function: protein serine/threonine kinase activity; protein kinase activity; transferase activity; atp binding; transferase activity, transferring phosphorus-containing groups; kinase activity; nucleoside binding; purine nucleoside binding; catalytic activity; binding; adenyl nucleotide binding; adenyl ribonucleotide binding
Process: protein amino acid phosphorylation; metabolic process; phosphorylation; phosphate metabolic process; phosphorus metabolic process; cellular metabolic process

## References
PMID 15489334, PMID 18083107, PMID 19534553, PMID 17344846, PMID 9748265, PMID 11062477, PMID 17292540

Protein: Dual specificity tyrosine-phosphorylation-regulated kinase 4 (gene DYRK4, UniProt Q9NR20, HMDBP08713, locus 12p13.32)